MNXR197223: reaction in the MetaNetX namespace

Reaction: a 5-(aminomethyl)-2-thiouridine34 in tRNA (MNXM1100971) + FADH2 (MNXM1105762) + 2 H(+) (MNXM1) + glyoxylate (MNXM69) = FAD (MNXM1364149) + a 5-carboxymethylaminomethyl-2-thiouridine34 in tRNA (MNXM722272) + H2O (WATER)
Mass and charge balanced.
Compounds:
- a 5-(aminomethyl)-2-thiouridine34 in tRNA (MNXM1100971; metacycM:tRNA-Containing-5AminoMe-2-ThioUrdines), C10H14N3O11P2S*2, charge -1, SMILES [*]OP(=O)([O-])OC[C@H]1O[C@@H](N2C=C(C[NH3+])C(=O)NC2=S)[C@H](O)[C@@H]1OP(=O)([O-])O[*]
- FADH2 (MNXM1105762; chebi:58307), C27H33N9O15P2, charge -2, SMILES CC1=CC2=C(C=C1C)N(C[C@H](O)[C@H](O)[C@H](O)COP(=O)([O-])OP(=O)([O-])OC[C@H]1O[C@@H](N3C=NC4=C3N=CN=C4N)[C@H](O)[C@@H]1O)C1=C(N2)C(=O)NC(=O)N1
- H(+) (MNXM1; mnx:PROTON), H, charge 1, SMILES [H+]
- glyoxylate (MNXM69; chebi:36655), C2HO3, charge -1, SMILES O=CC(=O)[O-]
- FAD (MNXM1364149; chebi:57692), C27H33N9O15P2, charge 0, SMILES CC1=CC2=C(C=C1C)N(C[C@H](O)[C@H](O)[C@H](O)COP(=O)(O)OP(=O)(O)OC[C@H]1O[C@@H](N3C=NC4=C3N=CN=C4N)[C@H](O)[C@@H]1O)C1=NC(=O)NC(=O)C1=N2
- a 5-carboxymethylaminomethyl-2-thiouridine34 in tRNA (MNXM722272; metacycM:tRNA-containing-5-CarbMeAminome-2-ThioU), C12H15N3O13P2S*2, charge -2, SMILES [*]OP(=O)([O-])OC[C@H]1O[C@@H](N2C=C(C[NH2+]CC(=O)[O-])C(=O)NC2=S)[C@H](O)[C@@H]1OP(=O)([O-])O[*]
- H2O (WATER; mnx:WATER), H2O, charge 0, SMILES [H]O[H]

The same reaction in each source database:
- ModelSEED rxn45972: H2O + FAD + tRNA-containing-5-CarbMeAminome-2-ThioU = Glyoxalate + FADH2 + tRNA-Containing-5AminoMe-2-ThioUrdines
